Text mining of the figure suggests these Homo sapiens genes: SLC7A11, KRAS, GLS, GOT2, GPT2, GLUD1, IDH1, TFEB, MYC

Caption: Glutamine signaling pathway and metabolism in cancer. Glutamine enters cells through transporters and cotransporters like SLC1A5/ASCT2 and SLC7A11. It is converted to α‐ketoglutarate (α‐KG), enhancing mTORC1 signaling and HIF‐1α accumulation. mTORC1 regulates ASCT2, GLS, and HIF‐1 via c‐Myc. It inhibits lysosome biogenesis and autophagy. Malate supports nucleotide synthesis and produces pyruvate and NADPH. Mutated Keap1 induces GSH synthesis, ROS elimination, and NADPH synthesis. circHECTD1 targets miR‐1256 to modulate β‐catenin/c‐Myc signaling, activating GLS and ASCT2/SL1A5
Paper: Glutamine Metabolism: Molecular Regulation, Biological Functions, and Diseases. Mudasir A. Kumar, et al. MedComm (2020). 2025 Jul;6(7). PMC12188105, F1
Pathway figure: Glutamine signaling pathway and metabolism in cancer
